Cytochrome P450 4V2 (gene CYP4V2, UniProt Q6ZWL3, HMDBP08641, locus 4q35.2)

Organism: Homo sapiens
EC: 1.14.14.79, 1.14.14.80
Location: Endoplasmic reticulum membrane; Single-pass membrane protein (Potential)
General function: Involved in monooxygenase activity
Specific function: Unknown. May have a role in fatty acid and steroid metabolism
Domains: p450 (PF00067)

Associated metabolites
Heme

Gene Ontology
Function: cation binding; heme binding; monooxygenase activity; iron ion binding; electron carrier activity; oxidoreductase activity; ion binding; transition metal ion binding; metal ion binding; binding; catalytic activity
Process: metabolic process; oxidation reduction

References
PMID 14702039, PMID 15815621, PMID 15489334, PMID 15042513